A KEGG ortholog group

[Functional classification]
- KEGG Orthology (KO) > Brite Hierarchies > Protein families: signaling and cellular processes > Transporters
- Transporters > Solute carrier family (SLC) > SLC26: Multifunctional anion exchanger

Name of this ortholog: solute carrier family 26, other
KEGG ortholog K14453

[Genes in model organisms]
- Drosophila melanogaster (fruit fly): Dmel_CG5485
- Caenorhabditis elegans (nematode): sulp-3, sulp-4, sulp-5, sulp-6, sulp-7, sulp-8

[Cross-references]
- GO: 0008271
- TC: 2.A.53.2

[References]
- Weber T et al. Expression of prestin-homologous solute carrier (SLC26) in auditory organs of nonmammalian vertebrates and insects. Proc Natl Acad Sci U S A 100:7690-5 (2003) PMID:12782792
- Schaechinger TJ and Oliver D. Nonmammalian orthologs of prestin (SLC26A5) are electrogenic divalent/chloride anion exchangers. Proc Natl Acad Sci U S A 104:7693-8 (2007) PMID:17442754
